Organism: Deinococcus deserti (strain DSM 17065 / CIP 109153 / LMG 22923 / VCD115)

Sub-pathway: 5-amino-1-(5-phospho-D-ribosyl)imidazole-4-carboxamide from 5-amino-1-(5-phospho-D-ribosyl)imidazole-4-carboxylate
Step 1 of 2: Phosphoribosylaminoimidazole-succinocarboxamide synthase, gene purC (Deide_21270), UniProt C1CYX1, EC 6.3.2.6
  5-amino-1-(5-phospho-D-ribosyl)imidazole-4-carboxylate + L-aspartate + ATP = (2S)-2-[5-amino-1-(5-phospho-beta-D-ribosyl)imidazole-4-carboxamido]succinate + ADP + phosphate + 2 H(+) [RHEA:22628]
  Evidence for the pathway: by sequence model

Sub-pathway: 5-formamido-1-(5-phospho-D-ribosyl)imidazole-4-carboxamide from 5-amino-1-(5-phospho-D-ribosyl)imidazole-4-carboxamide (10-formyl THF route)
Step 1 of 1: Bifunctional purine biosynthesis protein PurH, gene purH (Deide_16000), UniProt C1CWJ7, EC 2.1.2.3, 3.5.4.10
  (6R)-10-formyltetrahydrofolate + 5-amino-1-(5-phospho-beta-D-ribosyl)imidazole-4-carboxamide = 5-formamido-1-(5-phospho-D-ribosyl)imidazole-4-carboxamide + (6S)-5,6,7,8-tetrahydrofolate [RHEA:22192]
  IMP + H2O = 5-formamido-1-(5-phospho-D-ribosyl)imidazole-4-carboxamide [RHEA:18445]
  Evidence for the pathway: by sequence model

Sub-pathway: IMP from 5-formamido-1-(5-phospho-D-ribosyl)imidazole-4-carboxamide
Step 1 of 1: Bifunctional purine biosynthesis protein PurH, gene purH (Deide_16000), UniProt C1CWJ7, EC 2.1.2.3, 3.5.4.10
  (6R)-10-formyltetrahydrofolate + 5-amino-1-(5-phospho-beta-D-ribosyl)imidazole-4-carboxamide = 5-formamido-1-(5-phospho-D-ribosyl)imidazole-4-carboxamide + (6S)-5,6,7,8-tetrahydrofolate [RHEA:22192]
  IMP + H2O = 5-formamido-1-(5-phospho-D-ribosyl)imidazole-4-carboxamide [RHEA:18445]
  Evidence for the pathway: by sequence model

Pathway: IMP biosynthesis via de novo pathway (purine metabolism) in Deinococcus deserti (strain DSM 17065 / CIP 109153 / LMG 22923 / VCD115).
